Organism: Shewanella amazonensis (strain ATCC BAA-1098 / SB2B)

Sub-pathway: (R)-lactate from methylglyoxal
Step 2 of 2: Hydroxyacylglutathione hydrolase, gene gloB (Sama_1884), UniProt A1S6T3, EC 3.1.2.6
  an S-(2-hydroxyacyl)glutathione + H2O = a 2-hydroxy carboxylate + glutathione + H(+) [RHEA:21864]
  Cofactors: Zn(2+)
  Evidence for the pathway: by sequence model

Pathway: methylglyoxal degradation (secondary metabolite metabolism) in Shewanella amazonensis (strain ATCC BAA-1098 / SB2B).
